fumarate + L-cysteine = S-(2-succino)-L-cysteine
Rhea reaction RHEA:63168

Left side:
- fumarate [fumarate(2−)]: CHEBI:29806; formula C4H2O4, charge -2; SMILES O=C([O-])/C=C/C(=O)[O-]
- L-cysteine [L-cysteine zwitterion]: CHEBI:35235; formula C3H7NO2S, charge 0; SMILES [NH3+][C@@H](CS)C(=O)[O-]
Right side:
- S-(2-succino)-L-cysteine [S-succinyl-L-cysteine(2−)]: CHEBI:143133; formula C7H9NO6S, charge -2; SMILES [NH3+][C@@H](CSC(CC(=O)[O-])C(=O)[O-])C(=O)[O-]
Reaction SMILES (left to right): O=C([O-])/C=C/C(=O)[O-].[NH3+][C@@H](CS)C(=O)[O-]>>[NH3+][C@@H](CSC(CC(=O)[O-])C(=O)[O-])C(=O)[O-]
Status: approved, chemically balanced.
Comment: This reaction can occur spontaneously.
General form of 1 reaction(s):
- fumarate + L-cysteine = S-[(2R)-succino]-L-cysteine (RHEA:82379)

Literature: PMID:29626092
